Pathway figure: Crosstalk between the PI3K/AKT/mTOR (PAM) pathway and the Androgen Receptor (AR) pathway
Paper: Synergistic Efficacy of Gedatolisib and Darolutamide in Prostate Cancer to Overcome Resistance to Androgen-Targeted Therapy. Salmaan Khan, et al. Int J Mol Sci. 2025 Dec;26(24). PMC12958000, F1
Possible Homo sapiens genes, matched automatically to the figure's text: PDK1, PTEN, AR, RPS6, PAM

Caption: Crosstalk between the PI3K/AKT/mTOR (PAM) pathway and the Androgen Receptor (AR) pathway. The PAM pathway controls key cellular functions involved in PC initiation and progression, including cell metabolism, cell survival, and cell proliferation. PI3K, AKT, mTOR complex 1 (mTORC1), and mTOR complex 2 (mTORC2) are key components of the PAM pathway. The catalytic subunit of class I PI3Ks, p110, also has multiple isoforms (α, β, γ, δ). Upon stimulation by extracellular signals transduced by various membrane receptors (e.g., RTKs, GPCRs), PI3K converts phosphatidylinositol (4,5)-bisphosphate (PIP2) into phosphatidylinositol (3,4,5)-trisphosphate (PIP3). PIP3 accumulation leads to the activation of downstream targets, such as AKT, which controls multiple effectors (e.g., mTORC1). mTORC2, a downstream effector of PI3K, can further activate AKT, while the PTEN phosphatase can terminate PAM activation by converting PIP3 to PIP2. The AR pathway, through androgen-dependent and androgen-independent transcriptional regulation, also controls key cellular functions driving PC progression. The PAM and AR pathways are linked through multiple mechanisms that can lead to reciprocal regulation. Concomitant targeting of the PAM pathway (e.g., by gedatolisib) and the AR pathway (e.g., by darolutamide), shown in red, is a promising strategy for PC treatment. RTK = receptor tyrosine kinase; GPCR = G-protein-coupled receptors. Scheme based on [3,4]
